DYNC1H1 (dynein, cytoplasmic 1, heavy chain 1)
Signalling relations curated in SPIKE. Organism: Homo sapiens.

Member of: dynein (complex)
Interacts with: ARF6 (Y2H) [PMID 17145710, 17353931]; YWHAZ [PMID 15161933]; DISC1 (Y2H) [PMID 17043677, 17145710]; RAB5IF (Y2H) [PMID 17145710, 17353931]; PHLDA3 (Y2H) [PMID 17145710, 17353931]; GABARAPL2 (Y2H) [PMID 17145710, 17353931]; IKBKG (Y2H) [PMID 14743216, 17145710]; TENT5A (IP) [PMID 15231748, 16713569]; PPP4C (Y2H) [PMID 17145710, 17353931]; PRIM1 [PMID 14743216]; TSC22D1 (Y2H) [PMID 17145710, 17353931]; PHB2 (Y2H) [PMID 17145710]; TOR1A (Y2H) [PMID 17145710, 17353931]; MAGED1 (Y2H) [PMID 17145710, 17353931]; SNRPB (Y2H) [PMID 17145710, 17353931]; TRAF6 (Y2H) [PMID 17145710, 17353931]; NME2 (Y2H) [PMID 17145710, 17353931]; NFKB2 (Y2H) [PMID 14743216, 17145710]; SIL1 (IP) [PMID 17353931]